Organism: Bos taurus (Bovine)

Member: Deoxyhypusine synthase, gene DHPS, UniProt Q6EWQ6, EC 2.5.1.46
  [eIF5A protein]-L-lysine + spermidine = [eIF5A protein]-deoxyhypusine + propane-1,3-diamine [RHEA:33299]
  Cofactors: NAD(+)
Member: Deoxyhypusine hydroxylase, gene DOHH, UniProt Q0VC53, EC 1.14.99.29
  [eIF5A protein]-deoxyhypusine + AH2 + O2 = [eIF5A protein]-hypusine + A + H2O [RHEA:14101] PMID:17391984
  Cofactors: Fe(2+)
  Function: Catalyzes the hydroxylation of the N(6)-(4-aminobutyl)-L-lysine intermediate produced by deoxyhypusine synthase/DHPS on a critical lysine of the eukaryotic translation initiation factor 5A/eIF-5A. This is the second step of the post-translational modification of that lysine into an unusual amino acid residue named hypusine. Hypusination is unique to mature eIF-5A factor and is essential for its function.
  Evidence for the pathway: experimental (PMID:17391984)

Pathway: eIF5A hypusination (protein modification) in Bos taurus (Bovine).
